superpathway of putrescine biosynthesis

Organisms with evidence: Datura stramonium, Capsicum annuum, Nicotiana tabacum, Malus domestica, Avena sativa, Solanum lycopersicum, Brassica juncea, Dianthus caryophyllus, Oryza sativa, Pisum sativum, Glycine max, Theobroma cacao, Arabidopsis thaliana
Source: PlantCyc 17.0

Identifier: PWY-6305
Pathway class: Putrescine Biosynthesis
Sub-pathways: putrescine biosynthesis III; putrescine biosynthesis I
Linked pathways: putrescine -> spermidine biosynthesis I
Expected taxonomic range: Viridiplantae
References: PMID 16531054, 15322128, 8660289

Summary:
This pathway produces the polyamine putrescine. This metabolite like other polyamines is cationic and may be involved in interactions with proteins, DNA and RNA molecules. It particpates in the developmental and physiological functions as well as in aiding regulatory processes. In plants polyamines are also known to be stress molecules [PMID 16531054]. The biosynthesis of putrescine in plants occurs via either the ornithine decarboxylase or arginine decarboxylase route, sometimes by both, unlike putrescine biosynthesis in microbes, where either one of these routes are exclusively followed. The pathway depicted here is one where the two routes are connected in plants. In tobacco, putrescine is a precursor of nicotine which is a powerful anti-herbivore toxin. Nicotine is induced by wounding or by elicitation by methyljasmonate treatment. The enzymes of this pathway are recruited during stress and characterized by high transcript accumulation during the stress periods [PMID 15322128]. Polyamines also accumulate in plant organs as conjugates of hydrocinnamate, formed by an amide bond. The polyamines are stored in organs in any one predominant form of the conjugated putrescine [PMID 8660289].

Reaction steps:
[putrescine biosynthesis III]
1. H2O + L-arginine <=> urea + L-ornithine (EC 3.5.3.1; ARGINASE-RXN)
   enzyme: arginase [Arabidopsis thaliana], encoded by ARGAH2 (AT4G08870); located in chloroplast; evidence: PMID 28716421. Note: Arabidopsis genome has two copies of arginase, ARGAH1 and ARGAH2. Co-transformation of ARGAH1 or ARGAH2 with the Arabidopsis arginine decarboxylase ACD2 was able to complement a yeast putrescine mutant. Further more, agmatinase activity at low substrate concentration was detected in ARGAH2 in an in vitro enzyme assay. Both ARGAH2 and ACD2 were shown to locate in the chloroplast. The two genes were co-expressed under stress conditions such as drought, oxidative stress, wounding, and methyl jasmonate treatments.
   enzyme: arginase [Solanum lycopersicum], encoded by ARG1; evidence: PMID 15322128. Note: A cDNA clone was isolated from wound induced or jasmonic acid treated Solanum lycopersicum plants. The cDNA was recombinantly expressed in the mutant plant, purified and functionally characterized. The enzyme catalyzes the conversion of L-arginine to L-ornithine and is inhibited by NG-hydroxy-L-arginine. The gene named LeARG shares higher identity with agmatinase than with arginase of vertebrates and other organisms. LeARG is expressed in all the tissues of the plant and it may be involved in L-arginine homeostasis.
   enzyme: arginase [Solanum lycopersicum], encoded by ARG2; evidence: PMID 15322128. Note: A cDNA clone was isolated from wound induced and jasmonic acid treated Solanum lycopersicum plants. The cDNA encodes an arginase, that is strongly elicited by the MeJA. The enzyme catalyzes the conversion of L-arginine to L-ornithine. They are produced in high levels in reproductive tissues and during immature fruit development. The arginase activity is important for the induction of polyamines that promote fruit development.
   enzyme: arginase [Arabidopsis thaliana], encoded by ARGAH1 (AT4G08900); evidence: PMID 7770544. Note: A Arabidopsis thaliana cDNA clone was recovered by complementation of an arginase deficient yeast mutant. The isolates of the complemented mutant produced urea in the presence of L-arginine, indicating that the ariginase was present. This enzyme catalyzes the conversion of arginine to ornithine and it occurs as a single copy in the Arabidopsis thaliana genome.
2. L-ornithine + H+ => putrescine + CO2 (EC 4.1.1.17; ORNDECARBOX-RXN)
   enzyme: ornithine decarboxylase [Solanum lycopersicum], encoded by odc. Note: A cDNA clone was isolated from the carpels of Solanum lycopersicum and recombinantly expressed in E.coli, followed by its functional characterization. It was shown that the cDNA encoded for an ornithine decarboxylase, which catalyzed the conversion of L-ornithine to putrescine. It is upregulated during early fruit growth and is induced by 2,4-dichlorophenoxyacetic acid and gibberellic acid [PMID 9733552].
   enzyme: ornithine decarboxylase [Capsicum annuum], encoded by ODC; evidence: PMID 14972797. Note: A cDNA clone was isolated from ripening capsicum fruits. The cDNA was found to share identity with ornithine decarboxylase of Datura. The cDNA encodes a peptide of 345 amino acids. The enzymes appeasr to be developmentally regulated, first appearing in early ripening stage and then accumulating at higher levels as the fruit matures.
   enzyme: ornithine decarboxylase [Datura stramonium], encoded by ODC; evidence: PMID 8660289. Note: A cDNA for a plant ornithine decarboxylase (ODC) has been isolated from root cultures of the solanaceous plant Datura stramonium. The cDNA encodes a sequence with the longest open reading encoding a peptide of 431 amino acids and has similarity to other eukaryotic ODCs.It does not possess the C-terminal extension found in the mammalian enzyme, implicated in rapid turnover of the protein, suggesting that the plant ODC may have a longer half-life.
[putrescine biosynthesis I]
3. L-arginine + H+ => agmatine + CO2 (EC 4.1.1.19; ARGDECARBOX-RXN)
   enzyme: arginine decarboxylase [Arabidopsis thaliana], encoded by ADC2 (AT4G34710)
   enzyme: arginine decarboxylase [Brassica juncea], encoded by MADC3; evidence: PMID 12060267. Note: A cDNA clone was isolated from tissues of Brassica juncea. The cDNA encoded a nucleotide sequence with identity to ADC of plants. The gene was recombinantly expressed in E.coli and functionally characterized under stress conditions. Under normal conditions MADC transcripts are found in stem and roots, under stress conditions such as chilling and salt, the transcripts accumulate in leaves
   enzyme: arginine decarboxylase [Solanum lycopersicum], encoded by ADC; evidence: PMID 8022938. Note: A cDNA clone was isolated from pericarp of Solanum lycopersicum and the cDNA was recombinantly expressed and functionally characterized. The encoded protein shares 47% identity with oat argnine decarboxylase and converts L-arginine to agmatine. The transcripts are upregulated particularly during the breaker stage of fruit ripening.
   enzyme: arginine decarboxylase [Pisum sativum], encoded by ADC; evidence: PMID 7548836. Note: A cDNA clone was isolated from parthenocaric fruits of Pea. The cDNA was recombinantly expressed in E.coli and functionally characterized and found to be similar to ADC of plants. The transcripts were found in young fruits and reproductive tissues at higher levels than in leafs, stems and roots. The gene is developmentally regulated in young fruits.
   enzyme: arginine decarboxylase [Brassica juncea], encoded by MADC2; evidence: PMID 12060267. Note: A cDNA clone was isolated from tissues of Brassica juncea. The cDNA encoded a sequence that has identity with ADC of plants. This was recombinantly expressed in E.coli and functionally characterized under stress conditions, it was shown that the MADC2 was upregulated in leaves, and under regular conditions, the transcripts are found expressing only in stems and roots.
   enzyme: arginine decarboxylase [Avena sativa], encoded by SPE1; evidence: PMID 2266946. Note: A protein with enzyme activity of arginine decarboxylase was purified from oat leaves. And based on the protein sequence a cDNA encoding the enzyme was isolated and transformed in E.coli. The ORF has a molecular weight of 66.7 KDa, the purified protein was 24 kDa and the western blot analysis with antibodies shows two pepetides of 34 and 24 KDa, te authors interpret this as a preprotein processing
4. agmatine + H2O => putrescine + urea (EC 3.5.3.11; AGMATIN-RXN)
   enzyme: agmatinase [Arabidopsis thaliana], encoded by ARGAH2 (AT4G08870); located in chloroplast; evidence: PMID 28716421. Note: Arabidopsis genome has two copies of arginase, ARGAH1 and ARGAH2. Co-transformation of ARGAH1 or ARGAH2 with the Arabidopsis arginine decarboxylase ACD2 was able to complement a yeast putrescine mutant. Further more, agmatinase activity at low substrate concentration was detected in ARGAH2 in an in vitro enzyme assay. Both ARGAH2 and ACD2 were shown to locate in the chloroplast. The two genes were co-expressed under stress conditions such as drought, oxidative stress, wounding, and methyl jasmonate treatments.

Genes (11): ARGAH2, ARG1, ARG2, ARGAH1, odc, ODC, ADC2, MADC3, ADC, MADC2, SPE1
